# ATP-dependent DNA helicase 2 subunit 1
KEGG ortholog K10884
Symbol: XRCC6, KU70, G22P1

Pathways
Non-homologous end-joining (map03450)

Functional classification
KEGG Orthology (KO) > Brite Hierarchies > Protein families: genetic information processing > Spliceosome
KEGG Orthology (KO) > Brite Hierarchies > Protein families: genetic information processing > DNA repair and recombination proteins
Spliceosome > Other splicing related proteins > Spliceosome associated proteins (SAPs) > Other SAPs
DNA repair and recombination proteins > Eukaryotic type > DSBR (double strand breaks repair) > NHEJ (non-homologous end-joining) > DNA-PK complex

Genes in model organisms
Homo sapiens (human): XRCC6
Mus musculus (house mouse): Xrcc6
Drosophila melanogaster (fruit fly): Irbp
Caenorhabditis elegans (nematode): cku-70
Saccharomyces cerevisiae (budding yeast): YKU70
Arabidopsis thaliana (thale cress): KU70
Rattus norvegicus (rat): Xrcc6
Danio rerio (zebrafish): xrcc6
Schizosaccharomyces pombe (fission yeast): pku70
Oryza sativa japonica (Japanese rice): KU70

References
Liu H et al. 55K isoform of CDK9 associates with Ku70 and is involved in DNA repair. Biochem Biophys Res Commun 397:245-50 (2010) doi:10.1016/j.bbrc.2010.05.092
Roberts SA et al. Ku is a 5'-dRP/AP lyase that excises nucleotide damage near broken ends. Nature 464:1214-7 (2010) doi:10.1038/nature08926
Bertuch AA and Lundblad V. The Ku heterodimer performs separable activities at double-strand breaks and chromosome termini. Mol Cell Biol 23:8202-15 (2003) doi:10.1128/MCB.23.22.8202-8215.2003
